The K+-permeable Helical Foldamer (K+-HF) Family (TC 1.D.271)

Transporter Classification Database family. Class 1: Channels/Pores; subclass 1.D: Non-Ribosomally Synthesized Channels.

The K+-permeable Helical Foldamer (K+-HF) Family To fabricate artificial ion channels structurally resembling natural gramicidin A (gA), Tian et al. 2025 prepared a precise hollow helical molecular channel by means of a modular synthesis strategy. Helical molecules are able to form 2.9 nm membrane-spanning channels through dimeric π-stacking assembly and efficiently accelerate ion transmembrane transport, with ultrahigh transport activity of up to 28 nM. Among these molecular channels with transmembrane structures similar to gA, one of them significantly exceeds natural gA for potassium ion transport, while another one exhibits the same proton transport activity as natural gA under identical conditions. Tian et al. 2025 found that the positive charges near the entrance of the channel reduce the potassium transport rate of the channel but significantly promote proton transport. In addition, a molecular channel with terminal amine groups shows pH-regulated ion transport function. This is the first example of structural replication of natural gA, in which helically folded molecules with assembled dimeric structure yield ion transport properties.